HCG26 (Homo sapiens): relations recorded in Comparative Toxicogenomics Database

HCG26 is affected by N,N-diethyl-m-toluamide [PMID 28991164]; aflatoxin B1 [PMID 27153756]; benzo[a]pyrene [PMID 27901495]; fipronil [PMID 28991164].